A drug

Properties
- Component: Boric acid, Sodium chloride, Potassium chloride, Dried sodium carbonate, Dibasic sodium phosphate hydrate

Efficacy
- Artificial tear

This drug is Boric acid and Inorganic salt.
KEGG drug D04113
Also called: Artificial tear mytear (TN)

Classification
- Anatomical Therapeutic Chemical (ATC) classification > S SENSORY ORGANS > S01 OPHTHALMOLOGICALS > S01X OTHER OPHTHALMOLOGICALS > S01XA Other ophthalmologicals > S01XA20 Artificial tears and other indifferent preparations
- Therapeutic category of drugs in Japan > 1  Agents affecting nervous system and sensory organs > 13  Agents affecting sensory organs > 131  Ophthalmic agents > 1319  Others

Comment
- Therapeutic category: 1319
- ATC code: S01XA20
- Product: D04113<JP>

Cross-references
- PubChem: 17398028
- » Japanese version   » Back
